Peonidin 3-O-glucoside
KEGG compound C12141
Also called: Peonidin-3-glucoside

Properties
- Formula: C22H23O11
- Exact mass: 463.1240
- Mol weight: 463.41

Reactions
- Cyanidin 3-O-glucoside <=> Peonidin 3-O-glucoside (R06548)

Pathways
- Anthocyanin biosynthesis (map00942)

Classification
- Lipids > PK  Polyketides > PK12 Flavonoids > PK1201 Anthocyanidins
- Glycosides > O-glycosides > Anthocyanin glycosides > Glycosylated cyanidin
- Dietary phytochemicals [br08012.html] > Flavonoids

Cross-references
- CAS: 68795-37-9
- PubChem: 14288
- LIPIDMAPS: LMPK12010233
- NIKKAJI: J291.386K
